A KEGG ortholog group

Pathways:
* Viral genome structure (map03230)
* Virion - Hepatitis viruses (map03272)
* Hepatitis B (map05161)

Networks:
* Hepatitis B virus (HBV) (nt06162)
* Hepatocellular carcinoma (nt06263)
* TLR signaling (nt06517)
* HBV HBeAg to TLR2/4-NFKB signaling pathway (N00549)
* HBV HBeAg to TLR2/4-NFKB signaling pathway (N00550)
* HBV HBe to TLR4-IRF3/7 signaling pathway (N00554)
* HBV HBe to TLR4-IRF3/7 signaling pathway (N00555)
* HBV HBe to TLR2/4-NFKB signaling pathway (N00556)
* HBV HBe to TLR2/4-NFKB signaling pathway (N00557)

Functional classification:
* KEGG Orthology (KO) > Brite Hierarchies > Viral protein families > Viral proteins
* Viral proteins > dsDNA-RT viruses > Hepatitis B virus

This ortholog is Orthohepadnavirus capsid protein.
KEGG ortholog K23129
Symbol: C

References:
* Eren E et al. Structures of Hepatitis B Virus Core- and e-Antigen Immune Complexes Suggest Multi-point Inhibition. Structure 26:1314-1326.e4 (2018) doi:10.1016/j.str.2018.06.012
